Curated chemical-gene interactions, Comparative Toxicogenomics Database
Organism: Homo sapiens

The compound results in decreased activity of protein:
- SLC9A3 (PMID 11704563)

Compound: 3-(2-(3-guanidino-2-methyl-3-oxo-propenyl)-5-methylphenyl)-N-isopropylidene-2-methyl-acrylamide dihydrochloride (MeSH C118956)
